1-Indolizidinone <=> Slaframine
KEGG reaction R08417

## Equation
1-Indolizidinone <=> Slaframine

## Compounds
Slaframine (C06185, C10H18N2O2)
1-Indolizidinone (C16697, C8H13NO)

## Substrate-product pairs
Slaframine / 1-Indolizidinone (RC02216)

## Pathways
Tropane, piperidine and pyridine alkaloid biosynthesis (map00960)
Biosynthesis of secondary metabolites (map01110)

## Comment
multi-step reaction
incomplete reaction
